Organism: Pseudomonas aeruginosa PAO1
General function: Involved in tRNA (guanine-N7-)-methyltransferase activity
Specific function: Catalyzes the formation of N(7)-methylguanine at position 46 (m7G46) in tRNA

Reactions:
Guanine46-in-tRNA + S-Adenosylmethionine => tRNA-Containing-N7-Methylguanine-46 + S-Adenosylhomocysteine

Metabolites:
S-Adenosylhomocysteine

Gene Ontology:
Function: catalytic activity; methyltransferase activity; RNA methyltransferase activity; transferase activity; transferase activity, transferring one-carbon groups; tRNA (guanine) methyltransferase activity; tRNA (guanine-N7-)-methyltransferase activity; tRNA methyltransferase activity
Process: cellular macromolecule metabolic process; macromolecule metabolic process; metabolic process; ncRNA metabolic process; RNA metabolic process; tRNA metabolic process; tRNA modification; tRNA processing

Protein: tRNA (guanine-N(7)-)-methyltransferase (trmB, PA0382); also called tRNA(m7G46)-methyltransferase